Caption: Mechanism of the TNF-α and collagen mediated activation of pro-MMP-9 in human dermal fibroblasts. Based on our results and those of others, we propose the following pathway for pro-MMP-2 activation, showing the role of TNF-α and the interplay between molecules involved in the pro-MMP-2 activation cascade. Binding of TNF-α and type I collagen to their receptors activates the NF-κB signaling pathway by inducing the breakdown of IκB, the cellular inhibitor of NF-κB. NK-κB then translocates from the cytosolic compartment into the nucleus. Binding of NF-κB to the NF-κB responsive cis-element in the promoter of the mt1-mmp gene triggers the transcription of mt1-mmp. Elevated levels of MT1-MMP mRNA generate MT1-MMP protein, which then translocates to the plasma membrane and forms a functional complex with TIMP-2. In contrast, mmp-2 gene transcription is constitutively active in fibroblasts and pro-MMP-2 accumulates in the extracellular environment. Increased MT1-MMP protein on the cellular membrane promotes cleavage of the N-terminal pro-domain of the 72 kDa pro-MMP-2, increasing the amount of the 62 kDa active form of MMP-2.
Paper: TNF-α stimulates activation of pro-MMP2 in human skin through NF-κB mediated induction of MT1-MMP. Yuan-Ping Han, et al. J Cell Sci. ;114(Pt 1):131-139. PMC2435089, F8
Pathway figure: Mechanism of the TNFA and collagen mediated activation of pro-MMP-9 in human dermal fibroblasts
